SNR18 (SGD:S000007500)
Organism: Saccharomyces cerevisiae S288C
Type: Gene Ontology causal activity model

Annotated activities:
- SNR18 acts in rRNA methylation [sequence similarity: PMID 8674114]
- SNR18 has rRNA 2'-O-ribose methylation guide activity [sequence similarity: PMID 8674114]
Other statements:
- SNR18 (located in nucleolus) [curator inference: PMID 8674114]
- SNR18 (part of box C/D methylation guide snoRNP complex) [direct assay: PMID 10094313]